One subsystem of Chang2011_MetabolicNetworkReconstruction_ChlamydomonasReinhardtii (BioModels MODEL1106200000), a genome-scale metabolic model of Chlamydomonas reinhardtii: 23 reactions and 24 genes.

reaction | equation | compartment | EC | gene rule | PMID
arginine decarboxylase | L-Glutamate + H+ → 4-Aminobutanoate + CO2 | cytosol | - | CRv4_Au5.s2.g8904.t1 | -
glutamate---ammonia ligase, cytosol | ATP + L-Glutamate + Ammonium → ADP + L-Glutamine + H+ + Phosphate | cytosol | - | CRv4_Au5.s1.g2204.t1 or CRv4_Au5.s2.g9066.t1 | -
glutamine---tRNA ligase | ATP + L-Glutamine + tRNA(Gln) → AMP + L-Glutaminyl-tRNA(Gln) + Diphosphate | cytosol | - | CRv4_Au5.s14.g5359.t1 | -
glutathione-disulfide reductase | Oxidized glutathione + H+ + NADH → 2 Reduced glutathione + NAD+ | cytosol | 1.8.1.7 | CRv4_Au5.s2.g9452.t1 or CRv4_Au5.s6.g12638.t1 | -
glutathione-disulfide reductase (NADP) | Oxidized glutathione + H+ + NADPH → 2 Reduced glutathione + NADP+ | cytosol | - | CRv4_Au5.s2.g9452.t1 or CRv4_Au5.s6.g12638.t1 | -
glutathione-disulfide reductase (NADP), chloroplast | Oxidized glutathione + H+ + NADPH → 2 Reduced glutathione + NADP+ | chloroplast | - | CRv4_Au5.s2.g9452.t1 or CRv4_Au5.s6.g12638.t1 | -
glutathione-disulfide reductase (NADP), mitochondria | Oxidized glutathione + H+ + NADPH → 2 Reduced glutathione + NADP+ | mitochondria | - | CRv4_Au5.s2.g9452.t1 or CRv4_Au5.s6.g12638.t1 | -
glutathione-disulfide reductase, chloroplast | Oxidized glutathione + H+ + NADH → 2 Reduced glutathione + NAD+ | chloroplast | 1.8.1.7 | CRv4_Au5.s2.g9452.t1 or CRv4_Au5.s6.g12638.t1 | -
glutathione-disulfide reductase, mitochondria | Oxidized glutathione + H+ + NADH → 2 Reduced glutathione + NAD+ | mitochondria | 1.8.1.7 | CRv4_Au5.s2.g9452.t1 or CRv4_Au5.s6.g12638.t1 | -
glutamate---tRNA ligase | ATP + L-Glutamate + tRNA(Glu) → AMP + L-Glutamyl-tRNA(Glu) + Diphosphate | cytosol | - | CRv4_Au5.s7.g13709.t1 or CRv4_Au5.s44.g11903.t1 | -
aspartate aminotransferase, mitochondrial | 2-Oxoglutarate + L-Aspartate ⇌ L-Glutamate + Oxaloacetate | mitochondria | - | CRv4_Au5.s2.g8757.t1 or CRv4_Au5.s2.g9246.t1 or CRv4_Au5.s6.g12556.t1 | -
glutamate dehydrogenase, mitochondria | L-Glutamate + H2O + NAD+ → 2-Oxoglutarate + H+ + NADH + Ammonium | mitochondria | 1.4.1.2, 1.4.1.3, 1.4.1.4 | CRv4_Au5.s5.g11987.t1 or CRv4_Au5.s9.g15251.t1 | -
glutamate---ammonia ligase, mitochondria | ATP + L-Glutamate + Ammonium → ADP + L-Glutamine + H+ + Phosphate | mitochondria | 6.3.1.2 | - | -
arginine decarboxylase, chloroplast | L-Glutamate + H+ → 4-Aminobutanoate + CO2 | chloroplast | 4.1.1.15 | CRv4_Au5.s2.g8904.t1 | -
glutaminase | L-Glutamine + H2O → L-Glutamate + Ammonium | chloroplast | 1.4.1.13, 1.4.7.1, 3.5.1.2 | - | -
glutamate---cysteine ligase | ATP + L-Cysteine + L-Glutamate → ADP + gamma-L-Glutamyl-L-cysteine + H+ + Phosphate | chloroplast | 6.3.2.2 | CRv4_Au5.s2.g8347.t1 | -
glutathione synthase | ATP + gamma-L-Glutamyl-L-cysteine + Glycine → ADP + Reduced glutathione + 2 H+ + Phosphate | chloroplast | 6.3.2.3 | CRv4_Au5.s17.g7221.t1 | -
glutamate---ammonia ligase, chloroplast | ATP + L-Glutamate + Ammonium → ADP + L-Glutamine + H+ + Phosphate | chloroplast | 6.3.1.2 | CRv4_Au5.s12.g3676.t1 or CRv4_Au5.s12.g3677.t1 | -
glutamate synthase (ferrodoxin dependent) | 2-Oxoglutarate + 2 Reduced ferredoxin + L-Glutamine → 2 Oxidized ferredoxin + 2 L-Glutamate + 2 H+ | chloroplast | - | (CRv4_Au5.s12.g3353.t1 and CRv4_Au5.s16.g6229.t1) or (CRv4_Au5.s12.g3353.t1 and CRv4_Au5.s17.g7064.t1) or (CRv4_Au5.s12.g3353.t1 and CRv4_Au5.s3.g10824.t1) or (CRv4_Au5.s12.g3353.t1 and CRv4_Au5.s6.g13523.t1) or (CRv4_Au5.s12.g3353.t1 and CRv4_Au5.s7.g14133.t1) | -
glutamate dehydrogenase | L-Glutamate + H2O + NAD+ → 2-Oxoglutarate + H+ + NADH + Ammonium | chloroplast | 1.4.1.2, 1.4.1.3, 1.4.1.4 | - | -
glutamate synthase (NADH) | 2-Oxoglutarate + L-Glutamine + H+ + NADH → 2 L-Glutamate + NAD+ | chloroplast | 1.4.1.14 | CRv4_Au5.s13.g4905.t1 | -
glutamate dehydrogenase [NAD(P)+] | L-Glutamate + H2O + NADP+ → 2-Oxoglutarate + H+ + NADPH + Ammonium | chloroplast | - | - | -
5-phosphoribosylamine:diphosphate phospho-alpha-D-ribosyltransferase, chloroplast | L-Glutamine + H2O + 5-Phospho-alpha-D-ribose 1-diphosphate → L-Glutamate + 2 H+ + Diphosphate + 5-Phospho-beta-D-ribosylamine | chloroplast | 2.4.2.14 | - | -

Genes: CRv4_Au5.s2.g8757.t1, CRv4_Au5.s2.g9246.t1, CRv4_Au5.s6.g12556.t1, CRv4_Au5.s2.g8904.t1, CRv4_Au5.s1.g2204.t1, CRv4_Au5.s2.g9066.t1, CRv4_Au5.s2.g9452.t1, CRv4_Au5.s6.g12638.t1, CRv4_Au5.s14.g5359.t1, CRv4_Au5.s12.g3353.t1, CRv4_Au5.s16.g6229.t1, CRv4_Au5.s17.g7064.t1, CRv4_Au5.s3.g10824.t1, CRv4_Au5.s6.g13523.t1, CRv4_Au5.s7.g14133.t1, CRv4_Au5.s7.g13709.t1, CRv4_Au5.s44.g11903.t1, CRv4_Au5.s5.g11987.t1, CRv4_Au5.s9.g15251.t1, CRv4_Au5.s2.g8347.t1, CRv4_Au5.s17.g7221.t1, CRv4_Au5.s12.g3676.t1, CRv4_Au5.s12.g3677.t1, CRv4_Au5.s13.g4905.t1

Subsystem: Glutamate metabolism